Caption: The optimal pathway for threonine production calculated from iJO1366 model and the related genetic engineering targets used in this study. Red lines indicate reactions in the threonine bypass. Through threonine bypass, the theoretical mole yield of PHB was increased from 1 to 1.26. The metabolites are: F6P fructose 6-phosphate, FBP fructose 1,6-bisphosphate, GAP d-Glyceraldehyde 3-phosphate, DHAP dihydroxyacetone phosphate, PEP phosphoenolpyruvate, Pyr pyruvate, OAA oxaloacetate, Asp aspartate, A4P aspartyl-4-phosphate, ASA aspartate semialdehyde, Hser homoserine, PHS homoserine phosphate, Thr threonine, AKB 2-amino-3-ketobutyrate, Gly glycine, Ser serine, MTHF methylene-tetrahydropteroylpolyglutamates, Glu glutamate, AKG 2-oxoglutarate
Paper: Metabolic engineering of Escherichia coli for poly(3-hydroxybutyrate) production via threonine bypass. Zhenquan Lin, et al. Microb Cell Fact. 2015;14:185. PMC4654888, F1
Pathway figure: The optimal pathway for threonine production calculated from iJO1366 model and the related genetic engineering targets used in this study
